Relations of Homo sapiens SLC6A1 in Recon X, through Pathway Commons
The pairs below are inferred automatically from reactions and complexes. Any citations are for those, not for the pair itself.

SLC6A1 catalyses a step that follows the step catalysed by ALDH9A1 [PMID 8786138, 12719981]; ATP1A1 [PMID 2387399, 2430951, 2477373, 2559024, 2838329, 7874447 and 15 more]; ATP1A2 [PMID 2387399, 2430951, 2477373, 2559024, 2838329, 7874447 and 15 more]; ATP1A3 [PMID 2387399, 2430951, 2477373, 2559024, 2838329, 7874447 and 15 more]; ATP1A4 [PMID 2387399, 2430951, 2477373, 2559024, 2838329, 7874447 and 15 more]; ATP1B1 [PMID 2387399, 2430951, 2477373, 2559024, 2838329, 7874447 and 15 more]; ATP1B2 [PMID 2387399, 2430951, 2477373, 2559024, 2838329, 7874447 and 15 more]; ATP1B3 [PMID 2387399, 2430951, 2477373, 2559024, 2838329, 7874447 and 15 more]; ATP1B4 [PMID 8833915, 9159180, 10456317, 12719981]; CLTRN [PMID 12719981, 15632147, 18195088, 18400692, 19184091, 19657969]; GAD1 [PMID 1924293, 2387399, 7874447, 8088791, 10973981, 11017172 and 4 more]; GAD2 [PMID 1924293, 2387399, 7874447, 8088791, 10973981, 11017172 and 4 more]; RRM1 [PMID 1324004, 2206910, 12719981, 14722772, 15166008, 16956961 and 2 more]; RRM2 [PMID 1324004, 2206910, 12719981, 14722772, 15166008, 16956961 and 2 more]; RRM2B [PMID 1324004, 2206910, 12719981, 14722772, 15166008, 16956961 and 2 more]; SLC10A2 [PMID 6469982, 7592981, 8132774, 9109432, 12719981, 12851823 and 1 more]; SLC12A1 [PMID 7629105, 8640224, 10617769, 12657561, 12719981, 12739168]; SLC12A3 [PMID 8528245, 8670281, 8812482, 12719981, 12739168]; SLC13A1 [PMID 10811962, 11161786, 12719981]; SLC13A2 [PMID 8946005, 8967342, 12177002, 12445824, 12719981]; SLC13A3 [PMID 10099705, 10794676, 12719981]; SLC13A4 [PMID 10535998, 12719981, 15607730]; SLC13A5 [PMID 8946005, 8967342, 12177002, 12445824, 12719981]; SLC17A1 [PMID 8815811, 12719981, 12750889, 12759754, 12811560]; SLC17A2 [PMID 8815811, 12719981, 12750889, 12759754, 12811560].
SLC6A1 catalyses a step that follows the step catalysed by SLC17A3 [PMID 8815811, 12719981, 12750889, 12759754, 12811560]; SLC17A4 [PMID 8815811, 12719981, 12750889, 12759754, 12811560]; SLC1A1 [PMID 12719981, 14530974]; SLC1A2 [PMID 12719981, 14530974]; SLC1A4 [PMID 11824937, 12719981, 14502423, 14530974]; SLC1A5 [PMID 12719981, 14530974]; SLC1A6 [PMID 12719981, 14530974]; SLC1A7 [PMID 12719981, 14530974]; SLC20A1 [PMID 8815811, 12719981, 12750889, 12759754, 12811560]; SLC22A5 [PMID 10747860, 10891391, 10930503, 11133652, 11325958, 12719981 and 1 more]; SLC23A1 [PMID 10471399, 10556483, 10556521, 10631088, 11396616, 12719981 and 3 more]; SLC24A2 [PMID 9478004, 10484410, 10662833, 11294880, 12379639, 12719981 and 1 more]; SLC24A3 [PMID 9478004, 10484410, 10662833, 11294880, 12379639, 12719981 and 1 more]; SLC25A20 [PMID 10823827, 12719981]; SLC27A2 [PMID 10479480, 12719981, 12856180, 15522816]; SLC27A3 [PMID 9878842, 12719981, 12856180, 15522816]; SLC27A4 [PMID 9878842, 12719981, 12856180, 15522816]; SLC27A5 [PMID 10479480, 12719981, 12856180, 15522816]; SLC28A2 [PMID 12719981, 12856181]; SLC28A3 [PMID 12719981, 12856181]; SLC32A1 [PMID 2387399, 7874447, 10973981, 11017172, 12719981, 12750892 and 3 more]; SLC34A2 [PMID 8815811, 12719981, 12750889, 12759754, 12811560]; SLC34A3 [PMID 8815811, 12719981, 12750889, 12759754, 12811560]; SLC36A1 [PMID 11390972, 11959859, 12719981]; SLC38A1 [PMID 1348489, 1376926, 7534987, 8954799, 10391915, 10747860 and 10 more].
SLC6A1 catalyses a step that follows the step catalysed by SLC38A2 [PMID 1348489, 7534987, 8954799, 10747860, 10891391, 10930503 and 8 more]; SLC38A3 [PMID 10823827, 12719981, 12845534, 18195088]; SLC38A4 [PMID 1348489, 1376926, 7534987, 8954799, 10391915, 10747860 and 10 more]; SLC38A5 [PMID 10823827, 12719981, 12845534, 18195088]; SLC3A1 [PMID 12719981, 14770310]; SLC3A2 [PMID 1348489, 1376926, 7534987, 8954799, 10391915, 10891391 and 10 more]; SLC4A10 [PMID 2387399, 7874447, 10362779, 10973981, 12719981, 14722772 and 2 more]; SLC4A7 [PMID 2387399, 7874447, 9235899, 9651366, 10347222, 10362779 and 11 more]; SLC4A8 [PMID 2387399, 7874447, 10362779, 10973981, 11133997, 12719981 and 3 more]; SLC5A1 [PMID 1372904, 2490366, 7537337, 7789985, 8063771, 8559252 and 11 more]; SLC5A10 [PMID 1372904, 1415574, 7537337, 7789985, 8282810, 11133510 and 4 more]; SLC5A11 [PMID 1372904, 7537337, 7789985, 12039040, 12133831, 12719981 and 2 more]; SLC5A12 [PMID 1372904, 1415574, 7537337, 7789985, 8282810, 11133510 and 4 more]; SLC5A2 [PMID 1372904, 1415574, 7537337, 7789985, 8282810, 11133510 and 4 more]; SLC5A3 [PMID 1372904, 1415574, 2490366, 7537337, 7789985, 8063771 and 15 more]; SLC5A5 [PMID 1372904, 2490366, 7537337, 7789985, 8063771, 8559252 and 9 more]; SLC5A7 [PMID 11027560, 11068039, 12675135, 12719981]; SLC5A9 [PMID 1372904, 1415574, 7537337, 7789985, 8282810, 11133510 and 5 more]; SLC6A12 [PMID 12719981]; SLC6A14 [PMID 1348489, 1376926, 7534987, 8954799, 10391915, 10747860 and 12 more]; SLC6A2 [PMID 12719981]; SLC6A20 [PMID 12719981, 15632147, 18195088, 18400692, 19184091, 19657969]; SLC6A3 [PMID 12719981]; SLC6A4 [PMID 12719981]; SLC6A5 [PMID 12719981].
SLC6A1 catalyses a step that follows the step catalysed by SLC6A6 [PMID 1324004, 2206910, 8010975, 12719981, 15166008, 16956961 and 2 more]; SLC6A7 [PMID 12719981]; SLC6A8 [PMID 12719981]; SLC7A1 [PMID 1348489, 1376926, 7534987, 8954799, 10391915, 10747860 and 10 more]; SLC7A2 [PMID 1348489, 1376926, 7534987, 8954799, 10391915, 10747860 and 10 more]; SLC7A3 [PMID 1348489, 1376926, 7534987, 8954799, 10391915, 10747860 and 10 more]; SLC7A5 [PMID 12719981, 14770309, 14770310]; SLC7A6 [PMID 11546643, 12719981, 14770309, 14770310, 18195088]; SLC7A7 [PMID 11546643, 12719981, 14770310, 18195088]; SLC7A9 [PMID 12719981, 12811560]; SLC8A2 [PMID 2484986, 12406570, 12719981]; SLC9A1 [PMID 2536298, 2581505, 7631746, 7759094, 8199403, 8595899 and 4 more]; SLC9A2 [PMID 2536298, 2581505, 7631746, 7759094, 8199403, 8595899 and 4 more]; SLC9A3 [PMID 2536298, 2581505, 7631746, 7759094, 8199403, 8595899 and 4 more]; SLC9A4 [PMID 2536298, 2581505, 7631746, 7759094, 8199403, 8595899 and 4 more]; SLC9A7 [PMID 11279194, 12719981, 15522866]; SLC9A8 [PMID 11279194, 12719981, 15522866].
SLC6A1 catalyses a step that precedes the step catalysed by ATP1A1 [PMID 2387399, 2430951, 2477373, 2559024, 2838329, 7874447 and 15 more]; ATP1A2 [PMID 2387399, 2430951, 2477373, 2559024, 2838329, 7874447 and 15 more]; ATP1A3 [PMID 2387399, 2430951, 2477373, 2559024, 2838329, 7874447 and 15 more]; ATP1A4 [PMID 2387399, 2430951, 2477373, 2559024, 2838329, 7874447 and 15 more]; ATP1B1 [PMID 2387399, 2430951, 2477373, 2559024, 2838329, 7874447 and 15 more]; ATP1B2 [PMID 2387399, 2430951, 2477373, 2559024, 2838329, 7874447 and 15 more]; ATP1B3 [PMID 2387399, 2430951, 2477373, 2559024, 2838329, 7874447 and 15 more]; ATP1B4 [PMID 8833915, 9159180, 10456317, 12719981]; CLTRN [PMID 12719981, 15632147, 18195088, 18400692, 19184091, 19657969]; RRM1 [PMID 1324004, 2206910, 12719981, 14722772, 15166008, 16956961 and 2 more]; RRM2 [PMID 1324004, 2206910, 12719981, 14722772, 15166008, 16956961 and 2 more]; RRM2B [PMID 1324004, 2206910, 12719981, 14722772, 15166008, 16956961 and 2 more]; SLC10A2 [PMID 6469982, 7592981, 8132774, 9109432, 12719981, 12851823 and 1 more]; SLC12A1 [PMID 7629105, 8640224, 10617769, 12657561, 12719981, 12739168]; SLC12A3 [PMID 8528245, 8670281, 8812482, 12719981, 12739168]; SLC13A1 [PMID 10811962, 11161786, 12719981]; SLC13A2 [PMID 8946005, 8967342, 12177002, 12445824, 12719981]; SLC13A3 [PMID 10099705, 10794676, 12719981]; SLC13A4 [PMID 10535998, 12719981, 15607730]; SLC13A5 [PMID 8946005, 8967342, 12177002, 12445824, 12719981]; SLC17A1 [PMID 8815811, 12719981, 12750889, 12759754, 12811560]; SLC17A2 [PMID 8815811, 12719981, 12750889, 12759754, 12811560]; SLC17A3 [PMID 2387399, 7874447, 8815811, 10973981, 12719981, 12750889 and 4 more]; SLC17A4 [PMID 8815811, 12719981, 12750889, 12759754, 12811560]; SLC1A1 [PMID 12719981, 14530974].
SLC6A1 catalyses a step that precedes the step catalysed by SLC1A2 [PMID 12719981, 14530974]; SLC1A4 [PMID 11824937, 12719981, 14502423, 14530974]; SLC1A5 [PMID 12719981, 14530974]; SLC1A6 [PMID 12719981, 14530974]; SLC1A7 [PMID 12719981, 14530974]; SLC20A1 [PMID 8815811, 12719981, 12750889, 12759754, 12811560]; SLC22A5 [PMID 10747860, 10891391, 10930503, 11133652, 11325958, 12719981 and 1 more]; SLC23A1 [PMID 10471399, 10556483, 10556521, 10631088, 11396616, 12719981 and 3 more]; SLC24A2 [PMID 9478004, 10484410, 10662833, 11294880, 12379639, 12719981 and 1 more]; SLC24A3 [PMID 9478004, 10484410, 10662833, 11294880, 12379639, 12719981 and 1 more]; SLC25A20 [PMID 10823827, 12719981]; SLC27A2 [PMID 10479480, 12719981, 12856180, 15522816]; SLC27A3 [PMID 9878842, 12719981, 12856180, 15522816]; SLC27A4 [PMID 9878842, 12719981, 12856180, 15522816]; SLC27A5 [PMID 10479480, 12719981, 12856180, 15522816]; SLC28A2 [PMID 12719981, 12856181]; SLC28A3 [PMID 12719981, 12856181]; SLC32A1 [PMID 2387399, 7874447, 10973981, 12719981, 12750892, 15383652 and 1 more]; SLC34A2 [PMID 8815811, 12719981, 12750889, 12759754, 12811560]; SLC34A3 [PMID 8815811, 12719981, 12750889, 12759754, 12811560]; SLC36A1 [PMID 11390972, 11959859, 12719981]; SLC38A1 [PMID 1348489, 1376926, 7534987, 8954799, 10391915, 10747860 and 10 more]; SLC38A2 [PMID 1348489, 7534987, 8954799, 10747860, 10891391, 10930503 and 8 more]; SLC38A3 [PMID 10823827, 12719981, 12845534, 18195088]; SLC38A4 [PMID 1348489, 1376926, 7534987, 8954799, 10391915, 10747860 and 10 more].
SLC6A1 catalyses a step that precedes the step catalysed by SLC38A5 [PMID 10823827, 12719981, 12845534, 18195088]; SLC3A1 [PMID 12719981, 14770310]; SLC3A2 [PMID 1348489, 1376926, 7534987, 8954799, 10391915, 10891391 and 10 more]; SLC4A10 [PMID 2387399, 7874447, 10362779, 10973981, 12719981, 14722772 and 2 more]; SLC4A7 [PMID 2387399, 7874447, 9235899, 9651366, 10347222, 10362779 and 11 more]; SLC4A8 [PMID 2387399, 7874447, 10362779, 10973981, 11133997, 12719981 and 3 more]; SLC5A1 [PMID 1372904, 2490366, 7537337, 7789985, 8063771, 8559252 and 11 more]; SLC5A10 [PMID 1372904, 1415574, 7537337, 7789985, 8282810, 11133510 and 4 more]; SLC5A11 [PMID 1372904, 7537337, 7789985, 12039040, 12133831, 12719981 and 2 more]; SLC5A12 [PMID 1372904, 1415574, 7537337, 7789985, 8282810, 11133510 and 4 more]; SLC5A2 [PMID 1372904, 1415574, 7537337, 7789985, 8282810, 11133510 and 4 more]; SLC5A3 [PMID 1372904, 1415574, 2490366, 7537337, 7789985, 8063771 and 15 more]; SLC5A5 [PMID 1372904, 2490366, 7537337, 7789985, 8063771, 8559252 and 9 more]; SLC5A7 [PMID 11027560, 11068039, 12675135, 12719981]; SLC5A9 [PMID 1372904, 1415574, 7537337, 7789985, 8282810, 11133510 and 5 more]; SLC6A12 [PMID 12719981]; SLC6A14 [PMID 1348489, 1376926, 7534987, 8954799, 10391915, 10747860 and 12 more]; SLC6A2 [PMID 12719981]; SLC6A20 [PMID 12719981, 15632147, 18195088, 18400692, 19184091, 19657969]; SLC6A3 [PMID 12719981]; SLC6A4 [PMID 12719981]; SLC6A5 [PMID 12719981]; SLC6A6 [PMID 1324004, 2206910, 8010975, 12719981, 15166008, 16956961 and 2 more]; SLC6A7 [PMID 12719981]; SLC6A8 [PMID 12719981].
SLC6A1 catalyses a step that precedes the step catalysed by SLC7A1 [PMID 1348489, 1376926, 7534987, 8954799, 10391915, 10747860 and 10 more]; SLC7A2 [PMID 1348489, 1376926, 7534987, 8954799, 10391915, 10747860 and 10 more]; SLC7A3 [PMID 1348489, 1376926, 7534987, 8954799, 10391915, 10747860 and 10 more]; SLC7A5 [PMID 12719981, 14770309, 14770310]; SLC7A6 [PMID 11546643, 12719981, 14770309, 14770310, 18195088]; SLC7A7 [PMID 11546643, 12719981, 14770310, 18195088]; SLC7A9 [PMID 12719981, 12811560]; SLC8A2 [PMID 2484986, 12406570, 12719981]; SLC9A1 [PMID 2536298, 2581505, 7631746, 7759094, 8199403, 8595899 and 4 more]; SLC9A2 [PMID 2536298, 2581505, 7631746, 7759094, 8199403, 8595899 and 4 more]; SLC9A3 [PMID 2536298, 2581505, 7631746, 7759094, 8199403, 8595899 and 4 more]; SLC9A4 [PMID 2536298, 2581505, 7631746, 7759094, 8199403, 8595899 and 4 more]; SLC9A7 [PMID 2387399, 7874447, 10973981, 11279194, 11940519, 12719981 and 2 more]; SLC9A8 [PMID 2387399, 7874447, 10973981, 11279194, 12719981, 15522866 and 1 more].
SLC6A1 controls transport of the chemical 4-Aminobutanoate [PMID 12719981]; Sodium [PMID 12719981].